Caption: Vitamin D metabolic pathway per system.Abbreviations: PTH, parathyroid hormone; 1,25(OH)2D, 1,25-dihydroxyvitamin D; 25(OH)D, serum 25-hydroxyvitamin D.
Paper: Vitamin D in asthma and future perspectives. Haidong Huang, et al. Drug Des Devel Ther. 2013;7:1003-1013. PMC3785396, F1
Pathway figure: Vitamin D metabolic pathway per system.Abbreviations: PTH, parathyroid hormone; 1,25(OH)2D, 1,25-dihydroxyvitamin D; 25(OH)D, serum 25-hydroxyvitamin D
